Reactions recorded in HMDB (Homo sapiens)

15-(4-hydroxy-3-methylbut-2-en-1-yl)-8,17-dioxatetracyclo[8.7.0.0²,⁷.0¹¹,¹⁶]heptadeca-2(7),3,5,11(16),12,14-hexaene-5,14-diol = [(4-{5,14-dihydroxy-8,17-dioxatetracyclo[8.7.0.0²,⁷.0¹¹,¹⁶]heptadeca-2(7),3,5,11(16),12,14-hexaen-15-yl}-2-methylbut-2-en-1-yl)oxy]sulfonic acid
15-[(2E)-4-hydroxy-3-methylbut-2-en-1-yl]-8,17-dioxatetracyclo[8.7.0.0²,⁷.0¹¹,¹⁶]heptadeca-2(7),3,5,11(16),12,14-hexaene-5,14-diol = 3,4,5-trihydroxy-6-({14-hydroxy-15-[(2E)-4-hydroxy-3-methylbut-2-en-1-yl]-8,17-dioxatetracyclo[8.7.0.0²,⁷.0¹¹,¹⁶]heptadeca-2(7),3,5,11(16),12,14-hexaen-5-yl}oxy)oxane-2-carboxylic acid
15-[(2E)-4-hydroxy-3-methylbut-2-en-1-yl]-8,17-dioxatetracyclo[8.7.0.0²,⁷.0¹¹,¹⁶]heptadeca-2(7),3,5,11(16),12,14-hexaene-5,14-diol = 3,4,5-trihydroxy-6-({5-hydroxy-15-[(2E)-4-hydroxy-3-methylbut-2-en-1-yl]-8,17-dioxatetracyclo[8.7.0.0²,⁷.0¹¹,¹⁶]heptadeca-2(7),3,5,11(16),12,14-hexaen-14-yl}oxy)oxane-2-carboxylic acid
15-[(2E)-4-hydroxy-3-methylbut-2-en-1-yl]-8,17-dioxatetracyclo[8.7.0.0²,⁷.0¹¹,¹⁶]heptadeca-2(7),3,5,11(16),12,14-hexaene-5,14-diol = {[(2E)-4-{5,14-dihydroxy-8,17-dioxatetracyclo[8.7.0.0²,⁷.0¹¹,¹⁶]heptadeca-2(7),3,5,11(16),12,14-hexaen-15-yl}-2-methylbut-2-en-1-yl]oxy}sulfonic acid
15-[(3,3-dimethyloxiran-2-yl)methyl]-8,17-dioxatetracyclo[8.7.0.0²,⁷.0¹¹,¹⁶]heptadeca-2(7),3,5,11(16),12,14-hexaene-5,14-diol = 6-({15-[(3,3-dimethyloxiran-2-yl)methyl]-14-hydroxy-8,17-dioxatetracyclo[8.7.0.0²,⁷.0¹¹,¹⁶]heptadeca-2(7),3,5,11(16),12,14-hexaen-5-yl}oxy)-3,4,5-trihydroxyoxane-2-carboxylic acid
15-[(3,3-dimethyloxiran-2-yl)methyl]-8,17-dioxatetracyclo[8.7.0.0²,⁷.0¹¹,¹⁶]heptadeca-2(7),3,5,11(16),12,14-hexaene-5,14-diol = 6-({15-[(3,3-dimethyloxiran-2-yl)methyl]-5-hydroxy-8,17-dioxatetracyclo[8.7.0.0²,⁷.0¹¹,¹⁶]heptadeca-2(7),3,5,11(16),12,14-hexaen-14-yl}oxy)-3,4,5-trihydroxyoxane-2-carboxylic acid
15-(3-methylbut-2-en-1-yl)-8,17-dioxatetracyclo[8.7.0.0²,⁷.0¹¹,¹⁶]heptadeca-2(7),3,5,11(16),12,14-hexaene-5,6,14-triol = 6-{[5,14-dihydroxy-15-(3-methylbut-2-en-1-yl)-8,17-dioxatetracyclo[8.7.0.0²,⁷.0¹¹,¹⁶]heptadeca-2(7),3,5,11(16),12,14-hexaen-6-yl]oxy}-3,4,5-trihydroxyoxane-2-carboxylic acid
15-(3-methylbut-2-en-1-yl)-8,17-dioxatetracyclo[8.7.0.0²,⁷.0¹¹,¹⁶]heptadeca-2(7),3,5,11(16),12,14-hexaene-5,6,14-triol = 6-{[6,14-dihydroxy-15-(3-methylbut-2-en-1-yl)-8,17-dioxatetracyclo[8.7.0.0²,⁷.0¹¹,¹⁶]heptadeca-2(7),3,5,11(16),12,14-hexaen-5-yl]oxy}-3,4,5-trihydroxyoxane-2-carboxylic acid
15-(3-methylbut-2-en-1-yl)-8,17-dioxatetracyclo[8.7.0.0²,⁷.0¹¹,¹⁶]heptadeca-2(7),3,5,11(16),12,14-hexaene-5,6,14-triol = 6-{[5,6-dihydroxy-15-(3-methylbut-2-en-1-yl)-8,17-dioxatetracyclo[8.7.0.0²,⁷.0¹¹,¹⁶]heptadeca-2(7),3,5,11(16),12,14-hexaen-14-yl]oxy}-3,4,5-trihydroxyoxane-2-carboxylic acid
15-(3-methylbut-2-en-1-yl)-8,17-dioxatetracyclo[8.7.0.0²,⁷.0¹¹,¹⁶]heptadeca-2,4,6,11(16),12,14-hexaene-3,5,14-triol = 6-{[5,14-dihydroxy-15-(3-methylbut-2-en-1-yl)-8,17-dioxatetracyclo[8.7.0.0²,⁷.0¹¹,¹⁶]heptadeca-2(7),3,5,11(16),12,14-hexaen-3-yl]oxy}-3,4,5-trihydroxyoxane-2-carboxylic acid
15-(3-methylbut-2-en-1-yl)-8,17-dioxatetracyclo[8.7.0.0²,⁷.0¹¹,¹⁶]heptadeca-2,4,6,11(16),12,14-hexaene-3,5,14-triol = 6-{[3,14-dihydroxy-15-(3-methylbut-2-en-1-yl)-8,17-dioxatetracyclo[8.7.0.0²,⁷.0¹¹,¹⁶]heptadeca-2,4,6,11(16),12,14-hexaen-5-yl]oxy}-3,4,5-trihydroxyoxane-2-carboxylic acid
15-(3-methylbut-2-en-1-yl)-8,17-dioxatetracyclo[8.7.0.0²,⁷.0¹¹,¹⁶]heptadeca-2,4,6,11(16),12,14-hexaene-3,5,14-triol = 6-{[3,5-dihydroxy-15-(3-methylbut-2-en-1-yl)-8,17-dioxatetracyclo[8.7.0.0²,⁷.0¹¹,¹⁶]heptadeca-2,4,6,11(16),12,14-hexaen-14-yl]oxy}-3,4,5-trihydroxyoxane-2-carboxylic acid
4-{12,12-dimethyl-3,11,14-trioxatetracyclo[8.5.0.0²,⁷.0¹³,¹⁵]pentadeca-1(10),2(7),8-trien-5-yl}-3-methoxyphenol = 6-(4-{12,12-dimethyl-3,11,14-trioxatetracyclo[8.5.0.0²,⁷.0¹³,¹⁵]pentadeca-1(10),2(7),8-trien-5-yl}-3-methoxyphenoxy)-3,4,5-trihydroxyoxane-2-carboxylic acid
4-{12,12-dimethyl-3,11,14-trioxatetracyclo[8.5.0.0²,⁷.0¹³,¹⁵]pentadeca-1(10),2(7),8-trien-5-yl}-3-methoxyphenol = 2-amino-4-({1-[(carboxymethyl)-C-hydroxycarbonimidoyl]-2-{[14-hydroxy-5-(4-hydroxy-2-methoxyphenyl)-12,12-dimethyl-3,11-dioxatricyclo[8.4.0.0²,⁷]tetradeca-1(10),2(7),8-trien-13-yl]sulfanyl}ethyl}-C-hydroxycarbonimidoyl)butanoic acid
4-{12,12-dimethyl-3,11,14-trioxatetracyclo[8.5.0.0²,⁷.0¹³,¹⁵]pentadeca-1(10),2(7),8-trien-5-yl}-3-methoxyphenol = 2-amino-4-({1-[(carboxymethyl)-C-hydroxycarbonimidoyl]-2-{[13-hydroxy-5-(4-hydroxy-2-methoxyphenyl)-12,12-dimethyl-3,11-dioxatricyclo[8.4.0.0²,⁷]tetradeca-1(10),2(7),8-trien-14-yl]sulfanyl}ethyl}-C-hydroxycarbonimidoyl)butanoic acid
2-{12,12-dimethyl-3,11,14-trioxatetracyclo[8.5.0.0²,⁷.0¹³,¹⁵]pentadeca-1(10),2(7),8-trien-5-yl}-5-methoxyphenol = 6-(2-{12,12-dimethyl-3,11,14-trioxatetracyclo[8.5.0.0²,⁷.0¹³,¹⁵]pentadeca-1(10),2(7),8-trien-5-yl}-5-methoxyphenoxy)-3,4,5-trihydroxyoxane-2-carboxylic acid
2-{12,12-dimethyl-3,11,14-trioxatetracyclo[8.5.0.0²,⁷.0¹³,¹⁵]pentadeca-1(10),2(7),8-trien-5-yl}-5-methoxyphenol = 2-amino-4-({1-[(carboxymethyl)-C-hydroxycarbonimidoyl]-2-{[14-hydroxy-5-(2-hydroxy-4-methoxyphenyl)-12,12-dimethyl-3,11-dioxatricyclo[8.4.0.0²,⁷]tetradeca-1(10),2(7),8-trien-13-yl]sulfanyl}ethyl}-C-hydroxycarbonimidoyl)butanoic acid
2-{12,12-dimethyl-3,11,14-trioxatetracyclo[8.5.0.0²,⁷.0¹³,¹⁵]pentadeca-1(10),2(7),8-trien-5-yl}-5-methoxyphenol = 2-amino-4-({1-[(carboxymethyl)-C-hydroxycarbonimidoyl]-2-{[13-hydroxy-5-(2-hydroxy-4-methoxyphenyl)-12,12-dimethyl-3,11-dioxatricyclo[8.4.0.0²,⁷]tetradeca-1(10),2(7),8-trien-14-yl]sulfanyl}ethyl}-C-hydroxycarbonimidoyl)butanoic acid
5,15-dimethoxy-8,17-dioxatetracyclo[8.7.0.0²,⁷.0¹¹,¹⁶]heptadeca-2(7),3,5,11,13,15-hexaene-6,13,14-triol = 6-({6,14-dihydroxy-5,15-dimethoxy-8,17-dioxatetracyclo[8.7.0.0²,⁷.0¹¹,¹⁶]heptadeca-2(7),3,5,11,13,15-hexaen-13-yl}oxy)-3,4,5-trihydroxyoxane-2-carboxylic acid
5,15-dimethoxy-8,17-dioxatetracyclo[8.7.0.0²,⁷.0¹¹,¹⁶]heptadeca-2(7),3,5,11,13,15-hexaene-6,13,14-triol = 6-({6,13-dihydroxy-5,15-dimethoxy-8,17-dioxatetracyclo[8.7.0.0²,⁷.0¹¹,¹⁶]heptadeca-2(7),3,5,11,13,15-hexaen-14-yl}oxy)-3,4,5-trihydroxyoxane-2-carboxylic acid
5,15-dimethoxy-8,17-dioxatetracyclo[8.7.0.0²,⁷.0¹¹,¹⁶]heptadeca-2(7),3,5,11,13,15-hexaene-6,13,14-triol = 6-({13,14-dihydroxy-5,15-dimethoxy-8,17-dioxatetracyclo[8.7.0.0²,⁷.0¹¹,¹⁶]heptadeca-2(7),3,5,11,13,15-hexaen-6-yl}oxy)-3,4,5-trihydroxyoxane-2-carboxylic acid
5,15-dimethoxy-8,17-dioxatetracyclo[8.7.0.0²,⁷.0¹¹,¹⁶]heptadeca-2,4,6,11(16),12,14-hexaene-4,6,14-triol = 6-({6,14-dihydroxy-5,15-dimethoxy-8,17-dioxatetracyclo[8.7.0.0²,⁷.0¹¹,¹⁶]heptadeca-2,4,6,11(16),12,14-hexaen-4-yl}oxy)-3,4,5-trihydroxyoxane-2-carboxylic acid
5,15-dimethoxy-8,17-dioxatetracyclo[8.7.0.0²,⁷.0¹¹,¹⁶]heptadeca-2,4,6,11(16),12,14-hexaene-4,6,14-triol = 6-({4,6-dihydroxy-5,15-dimethoxy-8,17-dioxatetracyclo[8.7.0.0²,⁷.0¹¹,¹⁶]heptadeca-2,4,6,11(16),12,14-hexaen-14-yl}oxy)-3,4,5-trihydroxyoxane-2-carboxylic acid
5,15-dimethoxy-8,17-dioxatetracyclo[8.7.0.0²,⁷.0¹¹,¹⁶]heptadeca-2,4,6,11(16),12,14-hexaene-4,6,14-triol = 6-({4,14-dihydroxy-5,15-dimethoxy-8,17-dioxatetracyclo[8.7.0.0²,⁷.0¹¹,¹⁶]heptadeca-2,4,6,11(16),12,14-hexaen-6-yl}oxy)-3,4,5-trihydroxyoxane-2-carboxylic acid
5-methoxy-8,17-dioxatetracyclo[8.7.0.0²,⁷.0¹¹,¹⁶]heptadeca-2(7),3,5,11(16),12,14-hexaene-6,14,15-triol = 6-({6,14-dihydroxy-5-methoxy-8,17-dioxatetracyclo[8.7.0.0²,⁷.0¹¹,¹⁶]heptadeca-2(7),3,5,11(16),12,14-hexaen-15-yl}oxy)-3,4,5-trihydroxyoxane-2-carboxylic acid
5-methoxy-8,17-dioxatetracyclo[8.7.0.0²,⁷.0¹¹,¹⁶]heptadeca-2(7),3,5,11(16),12,14-hexaene-6,14,15-triol = 6-({6,15-dihydroxy-5-methoxy-8,17-dioxatetracyclo[8.7.0.0²,⁷.0¹¹,¹⁶]heptadeca-2(7),3,5,11(16),12,14-hexaen-14-yl}oxy)-3,4,5-trihydroxyoxane-2-carboxylic acid
5-methoxy-8,17-dioxatetracyclo[8.7.0.0²,⁷.0¹¹,¹⁶]heptadeca-2(7),3,5,11(16),12,14-hexaene-6,14,15-triol = 6-({14,15-dihydroxy-5-methoxy-8,17-dioxatetracyclo[8.7.0.0²,⁷.0¹¹,¹⁶]heptadeca-2(7),3,5,11(16),12,14-hexaen-6-yl}oxy)-3,4,5-trihydroxyoxane-2-carboxylic acid
15-methoxy-8,17-dioxatetracyclo[8.7.0.0²,⁷.0¹¹,¹⁶]heptadeca-2(7),3,5,11(16),12,14-hexaene-5,6,14-triol = 6-({5,6-dihydroxy-15-methoxy-8,17-dioxatetracyclo[8.7.0.0²,⁷.0¹¹,¹⁶]heptadeca-2(7),3,5,11(16),12,14-hexaen-14-yl}oxy)-3,4,5-trihydroxyoxane-2-carboxylic acid
15-methoxy-8,17-dioxatetracyclo[8.7.0.0²,⁷.0¹¹,¹⁶]heptadeca-2(7),3,5,11(16),12,14-hexaene-5,6,14-triol = 6-({5,14-dihydroxy-15-methoxy-8,17-dioxatetracyclo[8.7.0.0²,⁷.0¹¹,¹⁶]heptadeca-2(7),3,5,11(16),12,14-hexaen-6-yl}oxy)-3,4,5-trihydroxyoxane-2-carboxylic acid
15-methoxy-8,17-dioxatetracyclo[8.7.0.0²,⁷.0¹¹,¹⁶]heptadeca-2(7),3,5,11(16),12,14-hexaene-5,6,14-triol = 6-({6,14-dihydroxy-15-methoxy-8,17-dioxatetracyclo[8.7.0.0²,⁷.0¹¹,¹⁶]heptadeca-2(7),3,5,11(16),12,14-hexaen-5-yl}oxy)-3,4,5-trihydroxyoxane-2-carboxylic acid
5,14-dimethoxy-8,17-dioxatetracyclo[8.7.0.0²,⁷.0¹¹,¹⁶]heptadeca-2,4,6,11(16),12,14-hexaene-4,6,15-triol = 6-({6,15-dihydroxy-5,14-dimethoxy-8,17-dioxatetracyclo[8.7.0.0²,⁷.0¹¹,¹⁶]heptadeca-2,4,6,11(16),12,14-hexaen-4-yl}oxy)-3,4,5-trihydroxyoxane-2-carboxylic acid
5,14-dimethoxy-8,17-dioxatetracyclo[8.7.0.0²,⁷.0¹¹,¹⁶]heptadeca-2,4,6,11(16),12,14-hexaene-4,6,15-triol = 6-({4,15-dihydroxy-5,14-dimethoxy-8,17-dioxatetracyclo[8.7.0.0²,⁷.0¹¹,¹⁶]heptadeca-2,4,6,11(16),12,14-hexaen-6-yl}oxy)-3,4,5-trihydroxyoxane-2-carboxylic acid
5,14-dimethoxy-8,17-dioxatetracyclo[8.7.0.0²,⁷.0¹¹,¹⁶]heptadeca-2,4,6,11(16),12,14-hexaene-4,6,15-triol = 6-({4,6-dihydroxy-5,14-dimethoxy-8,17-dioxatetracyclo[8.7.0.0²,⁷.0¹¹,¹⁶]heptadeca-2,4,6,11(16),12,14-hexaen-15-yl}oxy)-3,4,5-trihydroxyoxane-2-carboxylic acid
5,14-dimethoxy-8,17-dioxatetracyclo[8.7.0.0²,⁷.0¹¹,¹⁶]heptadeca-2(7),3,5,11,13,15-hexaene-6,13,15-triol = 6-({6,15-dihydroxy-5,14-dimethoxy-8,17-dioxatetracyclo[8.7.0.0²,⁷.0¹¹,¹⁶]heptadeca-2(7),3,5,11,13,15-hexaen-13-yl}oxy)-3,4,5-trihydroxyoxane-2-carboxylic acid
5,14-dimethoxy-8,17-dioxatetracyclo[8.7.0.0²,⁷.0¹¹,¹⁶]heptadeca-2(7),3,5,11,13,15-hexaene-6,13,15-triol = 6-({13,15-dihydroxy-5,14-dimethoxy-8,17-dioxatetracyclo[8.7.0.0²,⁷.0¹¹,¹⁶]heptadeca-2(7),3,5,11,13,15-hexaen-6-yl}oxy)-3,4,5-trihydroxyoxane-2-carboxylic acid
5,14-dimethoxy-8,17-dioxatetracyclo[8.7.0.0²,⁷.0¹¹,¹⁶]heptadeca-2(7),3,5,11,13,15-hexaene-6,13,15-triol = 6-({6,13-dihydroxy-5,14-dimethoxy-8,17-dioxatetracyclo[8.7.0.0²,⁷.0¹¹,¹⁶]heptadeca-2(7),3,5,11,13,15-hexaen-15-yl}oxy)-3,4,5-trihydroxyoxane-2-carboxylic acid
14-methoxy-8,17-dioxatetracyclo[8.7.0.0²,⁷.0¹¹,¹⁶]heptadeca-2(7),3,5,11(16),12,14-hexaene-5,6,15-triol = 6-({5,15-dihydroxy-14-methoxy-8,17-dioxatetracyclo[8.7.0.0²,⁷.0¹¹,¹⁶]heptadeca-2(7),3,5,11(16),12,14-hexaen-6-yl}oxy)-3,4,5-trihydroxyoxane-2-carboxylic acid
14-methoxy-8,17-dioxatetracyclo[8.7.0.0²,⁷.0¹¹,¹⁶]heptadeca-2(7),3,5,11(16),12,14-hexaene-5,6,15-triol = 6-({6,15-dihydroxy-14-methoxy-8,17-dioxatetracyclo[8.7.0.0²,⁷.0¹¹,¹⁶]heptadeca-2(7),3,5,11(16),12,14-hexaen-5-yl}oxy)-3,4,5-trihydroxyoxane-2-carboxylic acid
14-methoxy-8,17-dioxatetracyclo[8.7.0.0²,⁷.0¹¹,¹⁶]heptadeca-2(7),3,5,11(16),12,14-hexaene-5,6,15-triol = 6-({5,6-dihydroxy-14-methoxy-8,17-dioxatetracyclo[8.7.0.0²,⁷.0¹¹,¹⁶]heptadeca-2(7),3,5,11(16),12,14-hexaen-15-yl}oxy)-3,4,5-trihydroxyoxane-2-carboxylic acid
5,14,15-trimethoxy-8,17-dioxatetracyclo[8.7.0.0²,⁷.0¹¹,¹⁶]heptadeca-2(7),3,5,11,13,15-hexaene-6,13-diol = 3,4,5-trihydroxy-6-({6-hydroxy-5,14,15-trimethoxy-8,17-dioxatetracyclo[8.7.0.0²,⁷.0¹¹,¹⁶]heptadeca-2(7),3,5,11,13,15-hexaen-13-yl}oxy)oxane-2-carboxylic acid
5,14,15-trimethoxy-8,17-dioxatetracyclo[8.7.0.0²,⁷.0¹¹,¹⁶]heptadeca-2(7),3,5,11,13,15-hexaene-6,13-diol = 3,4,5-trihydroxy-6-({13-hydroxy-5,14,15-trimethoxy-8,17-dioxatetracyclo[8.7.0.0²,⁷.0¹¹,¹⁶]heptadeca-2(7),3,5,11,13,15-hexaen-6-yl}oxy)oxane-2-carboxylic acid
5,14,15-trimethoxy-8,17-dioxatetracyclo[8.7.0.0²,⁷.0¹¹,¹⁶]heptadeca-2,4,6,11(16),12,14-hexaene-4,6-diol = 3,4,5-trihydroxy-6-({6-hydroxy-5,14,15-trimethoxy-8,17-dioxatetracyclo[8.7.0.0²,⁷.0¹¹,¹⁶]heptadeca-2,4,6,11(16),12,14-hexaen-4-yl}oxy)oxane-2-carboxylic acid
5,14,15-trimethoxy-8,17-dioxatetracyclo[8.7.0.0²,⁷.0¹¹,¹⁶]heptadeca-2,4,6,11(16),12,14-hexaene-4,6-diol = 3,4,5-trihydroxy-6-({4-hydroxy-5,14,15-trimethoxy-8,17-dioxatetracyclo[8.7.0.0²,⁷.0¹¹,¹⁶]heptadeca-2,4,6,11(16),12,14-hexaen-6-yl}oxy)oxane-2-carboxylic acid
14,15-dimethoxy-8,17-dioxatetracyclo[8.7.0.0²,⁷.0¹¹,¹⁶]heptadeca-2(7),3,5,11(16),12,14-hexaene-5,6-diol = 3,4,5-trihydroxy-6-({5-hydroxy-14,15-dimethoxy-8,17-dioxatetracyclo[8.7.0.0²,⁷.0¹¹,¹⁶]heptadeca-2(7),3,5,11(16),12,14-hexaen-6-yl}oxy)oxane-2-carboxylic acid
14,15-dimethoxy-8,17-dioxatetracyclo[8.7.0.0²,⁷.0¹¹,¹⁶]heptadeca-2(7),3,5,11(16),12,14-hexaene-5,6-diol = 3,4,5-trihydroxy-6-({6-hydroxy-14,15-dimethoxy-8,17-dioxatetracyclo[8.7.0.0²,⁷.0¹¹,¹⁶]heptadeca-2(7),3,5,11(16),12,14-hexaen-5-yl}oxy)oxane-2-carboxylic acid
4-(1-chloro-3,5,6,7-tetrahydroxy-1,2-dihydrochromen-1-ium-2-ylidene)-1-hydroxycyclohexa-2,5-dien-1-ide = 4-{6-[(6-carboxy-3,4,5-trihydroxyoxan-2-yl)oxy]-1-chloro-3,5,7-trihydroxy-1,2-dihydrochromen-1-ium-2-ylidene}-1-hydroxycyclohexa-2,5-dien-1-ide
4-(1-chloro-3,5,6,7-tetrahydroxy-1,2-dihydrochromen-1-ium-2-ylidene)-1-hydroxycyclohexa-2,5-dien-1-ide = 4-{5-[(6-carboxy-3,4,5-trihydroxyoxan-2-yl)oxy]-1-chloro-3,6,7-trihydroxy-1,2-dihydrochromen-1-ium-2-ylidene}-1-hydroxycyclohexa-2,5-dien-1-ide
4-(1-chloro-3,5,6,7-tetrahydroxy-1,2-dihydrochromen-1-ium-2-ylidene)-1-hydroxycyclohexa-2,5-dien-1-ide = 4-{7-[(6-carboxy-3,4,5-trihydroxyoxan-2-yl)oxy]-1-chloro-3,5,6-trihydroxy-1,2-dihydrochromen-1-ium-2-ylidene}-1-hydroxycyclohexa-2,5-dien-1-ide
4-(1-chloro-3,5,6,7-tetrahydroxy-1,2-dihydrochromen-1-ium-2-ylidene)-1-hydroxycyclohexa-2,5-dien-1-ide = 1-[(6-carboxy-3,4,5-trihydroxyoxan-2-yl)oxy]-4-(1-chloro-3,5,6,7-tetrahydroxy-1,2-dihydrochromen-1-ium-2-ylidene)cyclohexa-2,5-dien-1-ide
4-[3-(3,5-dihydroxyphenyl)oxiran-2-yl]benzene-1,2-diol = 2-amino-4-({1-[(carboxymethyl)-C-hydroxycarbonimidoyl]-2-{[1-(3,4-dihydroxyphenyl)-2-(3,5-dihydroxyphenyl)-2-hydroxyethyl]sulfanyl}ethyl}-C-hydroxycarbonimidoyl)butanoic acid
4-[3-(3,5-dihydroxyphenyl)oxiran-2-yl]benzene-1,2-diol = 2-amino-4-({1-[(carboxymethyl)-C-hydroxycarbonimidoyl]-2-{[2-(3,4-dihydroxyphenyl)-1-(3,5-dihydroxyphenyl)-2-hydroxyethyl]sulfanyl}ethyl}-C-hydroxycarbonimidoyl)butanoic acid
3,4,5-trihydroxy-2,8-bis(3,5,7-trihydroxy-3,4-dihydro-2H-1-benzopyran-2-yl)-6H-benzo[7]annulen-6-one = 6-({3,7-dihydroxy-2-[3,4,5-trihydroxy-6-oxo-2-(3,5,7-trihydroxy-3,4-dihydro-2H-1-benzopyran-2-yl)-6H-benzo[7]annulen-8-yl]-3,4-dihydro-2H-1-benzopyran-5-yl}oxy)-3,4,5-trihydroxyoxane-2-carboxylic acid
3,4,5-trihydroxy-2,8-bis(3,5,7-trihydroxy-3,4-dihydro-2H-1-benzopyran-2-yl)-6H-benzo[7]annulen-6-one = 6-({3,5-dihydroxy-2-[3,4,5-trihydroxy-6-oxo-2-(3,5,7-trihydroxy-3,4-dihydro-2H-1-benzopyran-2-yl)-6H-benzo[7]annulen-8-yl]-3,4-dihydro-2H-1-benzopyran-7-yl}oxy)-3,4,5-trihydroxyoxane-2-carboxylic acid
3,4,5-trihydroxy-2,8-bis(3,5,7-trihydroxy-3,4-dihydro-2H-1-benzopyran-2-yl)-6H-benzo[7]annulen-6-one = 6-{[3,4-dihydroxy-5-oxo-2,8-bis(3,5,7-trihydroxy-3,4-dihydro-2H-1-benzopyran-2-yl)-5H-benzo[7]annulen-6-yl]oxy}-3,4,5-trihydroxyoxane-2-carboxylic acid
3,4,5-trihydroxy-2,8-bis(3,5,7-trihydroxy-3,4-dihydro-2H-1-benzopyran-2-yl)-6H-benzo[7]annulen-6-one = 6-({3,5-dihydroxy-2-[3,4,5-trihydroxy-6-oxo-8-(3,5,7-trihydroxy-3,4-dihydro-2H-1-benzopyran-2-yl)-6H-benzo[7]annulen-2-yl]-3,4-dihydro-2H-1-benzopyran-7-yl}oxy)-3,4,5-trihydroxyoxane-2-carboxylic acid
3,4,5-trihydroxy-2,8-bis(3,5,7-trihydroxy-3,4-dihydro-2H-1-benzopyran-2-yl)-6H-benzo[7]annulen-6-one = 6-({3,7-dihydroxy-2-[3,4,5-trihydroxy-6-oxo-8-(3,5,7-trihydroxy-3,4-dihydro-2H-1-benzopyran-2-yl)-6H-benzo[7]annulen-2-yl]-3,4-dihydro-2H-1-benzopyran-5-yl}oxy)-3,4,5-trihydroxyoxane-2-carboxylic acid
3,4,5-trihydroxy-2,8-bis(3,5,7-trihydroxy-3,4-dihydro-2H-1-benzopyran-2-yl)-6H-benzo[7]annulen-6-one = 6-{[4,5-dihydroxy-6-oxo-2,8-bis(3,5,7-trihydroxy-3,4-dihydro-2H-1-benzopyran-2-yl)-6H-benzo[7]annulen-3-yl]oxy}-3,4,5-trihydroxyoxane-2-carboxylic acid
3,4,5-trihydroxy-2,8-bis(3,5,7-trihydroxy-3,4-dihydro-2H-1-benzopyran-2-yl)-6H-benzo[7]annulen-6-one = 6-{[3,5-dihydroxy-6-oxo-2,8-bis(3,5,7-trihydroxy-3,4-dihydro-2H-1-benzopyran-2-yl)-6H-benzo[7]annulen-4-yl]oxy}-3,4,5-trihydroxyoxane-2-carboxylic acid
3,4,5-trihydroxy-2,8-bis(3,5,7-trihydroxy-3,4-dihydro-2H-1-benzopyran-2-yl)-6H-benzo[7]annulen-6-one = {5,7-dihydroxy-2-[3,4,5-trihydroxy-6-oxo-8-(3,5,7-trihydroxy-3,4-dihydro-2H-1-benzopyran-2-yl)-6H-benzo[7]annulen-2-yl]-3,4-dihydro-2H-1-benzopyran-3-yl}oxidanesulfonic acid
3,4,5-trihydroxy-2,8-bis(3,5,7-trihydroxy-3,4-dihydro-2H-1-benzopyran-2-yl)-6H-benzo[7]annulen-6-one = {5,7-dihydroxy-2-[3,4,5-trihydroxy-6-oxo-2-(3,5,7-trihydroxy-3,4-dihydro-2H-1-benzopyran-2-yl)-6H-benzo[7]annulen-8-yl]-3,4-dihydro-2H-1-benzopyran-3-yl}oxidanesulfonic acid